# 1-(4'-Hydroxyphenyl)ethanol + NAD+ <=> 4'-Hydroxyacetophenone + NADH + H+
KEGG reaction R06891

Equation:
1-(4'-Hydroxyphenyl)ethanol + NAD+ <=> 4'-Hydroxyacetophenone + NADH + H+

Compounds:
  NAD+ (C00003, C21H28N7O14P2)
  NADH (C00004, C21H29N7O14P2)
  H+ (C00080, H)
  4'-Hydroxyacetophenone (C10700, C8H8O2)
  1-(4'-Hydroxyphenyl)ethanol (C13638, C8H10O2)

Substrate-product pairs:
  NAD+ / NADH (RC00001)
  4'-Hydroxyacetophenone / 1-(4'-Hydroxyphenyl)ethanol (RC01377)

Pathways:
  Bisphenol degradation (map00363)
  Microbial metabolism in diverse environments (map01120)

Enzymes:
  (EC 1.1.1.-)

Comment:
  1-(4'-hydroxyphenyl)ethanol dehydrogenase
